Multidrug resistance, efflux pump MexCD-OprJ
KEGG module M00639
Class: Signature modules > Gene set > Drug resistance

[Required orthologs, block by block]
1. TetR/AcrR family transcriptional regulator, mexCD-oprJ operon repressor (nfxB, K18294)
2. complex of membrane fusion protein, multidrug efflux system (mexC, K18295) + multidrug efflux pump (mexD, K18296) + optionally outer membrane protein, multidrug efflux system (oprJ, K08721)

[Logical definition]
K18294 K18295+K18296-K08721

[Organisms with the complete set]
  133 genomes: Bacteria 133
  Including Citrobacter sp. CRE-46, Yersinia canariae, Pectobacterium atrosepticum SCRI1043, Pectobacterium atrosepticum JG10-08, Pectobacterium atrosepticum 21A, Pectobacterium peruviense

[References]
  Poole K et al. Overexpression of the mexC-mexD-oprJ efflux operon in nfxB-type multidrug-resistant strains of Pseudomonas aeruginosa. Mol Microbiol 21:713-24 (1996) PMID:8878035
  Depardieu F et al. Modes and modulations of antibiotic resistance gene expression. Clin Microbiol Rev 20:79-114 (2007) doi:10.1128/CMR.00015-06
  Stickland HG et al. Mutation of nfxB causes global changes in the physiology and metabolism of Pseudomonas aeruginosa. J Proteome Res 9:2957-67 (2010) doi:10.1021/pr9011415
